Organism: Campylobacter jejuni subsp. doylei (strain ATCC BAA-1458 / RM4099 / 269.97)

Member: 2-dehydro-3-deoxyphosphooctonate aldolase, gene kdsA (JJD26997_1574), UniProt A7H4Z3, EC 2.5.1.55
  D-arabinose 5-phosphate + phosphoenolpyruvate + H2O = 3-deoxy-alpha-D-manno-2-octulosonate-8-phosphate + phosphate [RHEA:14053]
  Location: Cytoplasm
  Evidence for the pathway: by sequence model

Pathway: lipopolysaccharide biosynthesis (bacterial outer membrane biogenesis) in Campylobacter jejuni subsp. doylei (strain ATCC BAA-1458 / RM4099 / 269.97).
